Regulated entity: FGF1
Type: protein
Organism: Homo sapiens
Identifier: P05230
Protein name: Fibroblast growth factor 1

Curated causal relations that act on it:
PRKCD (Protein kinase C delta type) up-regulates the quantity of FGF1 by phosphorylation at Ser131 (VGLKKNGsCKRGPRT).
  Evidence (PMID 24595027; Homo sapiens): Translocated FGF1 can be phosphorylated by PKCδ on serine 130.

pazopanib hydrochloride (chemical) down-regulates the activity of FGF1 by chemical inhibition.
  Evidence (PMID 17620431; in vitro): Pazopanib inhibition of a number of kinases outside of the VEGFR family was also determined. These included Abl1; Akt3; activin-like kinase 6; cyclin-dependent kinase 1/cyclin A; cyclin-dependent kinase 2/cyclin A; c-fms; c-Kit; epidermal growth factor receptor; ErbB2; ErbB4; EphB4; focal adhesion kinase; FGF receptors (FGFR) 1, 2, and 3; Flt-3; glycogen synthase kinase 3; insulin-like growth factor type I receptor; insulin receptor; interleukin-2–inducible T-cell kinase; c-jun NH2-terminal kinases 1, 2, and 3; lymphocyte-specific protein tyrosine kinase (murine); Met; p38α; PDGFRα and PDGFRβ; protein kinase C-β1 and -β2; polo-like kinases 1 and 3; Ret; Src; Syk; Tie-2; and Wee1. All assays were conducted using purified, recombinantly expressed catalytic domains of the kinases.